EutR regulon
Silicibacter pomeroyi DSS-3, RegPrecise 3

Biological process: Ectoine utilization
Regulator family: GntR/MocR
Regulator locus tag: SPO1690, SPO1148
Regulog: EutR - Rhodobacterales
Regulator type: Transcription factor
Size: 14 genes in 3 operons
Method: comparative genomics reconstruction; positions are relative to the first gene's start codon

Regulated operons:
- yjjS. Sites: ATTGTACC-(1)-ATTACAAT at -112 (score 7.4); TTTGATCT-(1)-GGGACAAT at -89 (score 6.1); CTTGTGTC-(0)-AATACAAT at -35 (score 6.1). Genes: yjjS (SPO1689): Uncharacterized conserved small protein.
- eutR. Sites: ATTGTATT-(0)-GACACAAG at -82 (score 6.1); ATTGTCCC-(1)-AGATCAAA at -29 (score 6.1); ATTGTAAT-(1)-GGTACAAT at -6 (score 7.4). Genes: eutR (SPO1690): Ectoine utilization regulator, GntR/MocR family.
- teaA-teaB-teaC-SPO1144-eutA-eutB-eutC-eutD-eutE-doeX-doeC-doeD. Sites: ATTGTCGC-(0)-GCGACAAT at -96 (score 7); ATTGACAT-(2)-AGTACAAT at -74 (score 7.3). Genes: teaA (SPO1147): TRAP-type C4-dicarboxylate transport system, periplasmic component; teaB (SPO1146): TRAP-type C4-dicarboxylate transport system, small permease component; teaC (SPO1145): TRAP-type C4-dicarboxylate transport system, large permease component; SPO1144: Universal stress protein UspA and related nucleotide-binding proteins; eutA (SPO1143): ectoine utilization protein, pyridoxal-5'-phosphate-dependent decarboxylase/isomerase; eutB (SPO1142): ectoine utilization protein, threonine dehydratase (EC 4.3.1.19); eutC (SPO1141): ectoine utilization protein EutC; eutD (SPO1140): ectoine utilization protein EutD, dipeptidase; eutE (SPO1139): ectoine utilization protein EutE, deacylase; doeX (SPO1138): Transcriptional regulator, AsnC family; doeC (SPO1137): Succinate-semialdehyde dehydrogenase (EC 1.2.1.16); doeD (SPO1136): Gamma-aminobutyrate:alpha-ketoglutarate aminotransferase (EC 2.6.1.19).
